Organism: Saccharomyces cerevisiae S288C
Source: YeastCyc 27.5

Steps:
1. a CDP-diacylglycerol + myo-inositol => a 1-phosphatidyl-1D-myo-inositol + CMP + H+ (EC 2.7.8.11)
   enzyme: phosphatidylinositol synthase, encoded by PIS1 (YPR113W); evidence: experimental, PMID 3031032
2. a 1-phosphatidyl-1D-myo-inositol + ATP => a 1-phosphatidyl-1D-myo-inositol 3-phosphate + ADP + H+ (EC 2.7.1.137)
   enzyme: phosphatidylinositol 3-kinase, gene not recorded (protein CPX-1881); evidence: PMID 7989323
3. a 1-phosphatidyl-1D-myo-inositol 3-phosphate + ATP => 1-phosphatidyl-1D-myo-inositol 3,5-bisphosphate + ADP + H+ (EC 2.7.1.150)
   enzyme: phoshatidylinositol-3-phosphate 5-kinase, gene not recorded (protein CPX-3088); evidence: experimental, PMID 7663021, 9763421
4. 1-phosphatidyl-1D-myo-inositol 3,5-bisphosphate + H2O => a 1-phosphatidyl-1D-myo-inositol 3-phosphate + phosphate (EC 3.1.3)
   enzyme: phosphatidylinositol 3,5-bisphosphate 5-phosphatase, encoded by INP53 (YOR109W), INP52 (YNL106C); evidence: PMID 10224048
   enzyme: phosphatidylinositol 3,5-bisphosphate 5-phosphatase, gene not recorded (protein CPX-3088); evidence: experimental, PMID 11950935
5. a 1-phosphatidyl-1D-myo-inositol + ATP => a 1-phosphatidyl-1D-myo-inositol 4-phosphate + ADP + H+ (EC 2.7.1.67)
   enzyme: phosphatidylinositol 4-kinase, encoded by STT4 (YLR305C); evidence: PMID 8288577
   enzyme: phosphatidylinositol 4-kinase, encoded by LSB6 (YJL100W); evidence: PMID 12361950
   enzyme: phosphatidylinositol 4-kinase, encoded by PIK1 (YNL267W); evidence: PMID 8194527
   enzyme: STaurosporine and Temperature sensitive, encoded by STT4 (YLR305C)
   enzyme: Las Seventeen Binding protein, encoded by LSB6 (YJL100W)
   follows step 1
6. a 1-phosphatidyl-1D-myo-inositol 4-phosphate + ATP => a 1-phosphatidyl-1D-myo-inositol 4,5-bisphosphate + ADP + H+ (EC 2.7.1.68)
   enzyme: phosphatidylinositol 4-phosphate kinase, encoded by MSS4 (YDR208W); evidence: PMID 9624177
7. a 1-phosphatidyl-1D-myo-inositol 4,5-bisphosphate + H2O => a 1-phosphatidyl-1D-myo-inositol 4-phosphate + phosphate (EC 3.1.3.36)
   enzyme: phosphatidylinositol 4,5-bisphosphate 5-phosphatase, encoded by INP53 (YOR109W), INP52 (YNL106C); evidence: PMID 10224048
   enzyme: phosphatidylinositol 4,5-bisphosphate 5-phosphatase, encoded by INP51 (YIL002C); evidence: PMID 9565610
   enzyme: phosphatidylinositol 4,5-bisphosphate 5-phosphatase, encoded by INP54 (YOL065C); evidence: PMID 10660045

Genes (14): PIS1, INP53, INP52, STT4, LSB6, PIK1, MSS4, INP51, INP54, FAB1, VPS34, TOR1, SAC1, FIG4

Pathway name: phosphatidylinositol phosphate biosynthesis

Identifier: PWY3O-242
Synonyms: phosphoinositide biosynthesis; phosphatidylinositolpolyphosphate biosynthesis; PIP biosynthesis
Pathway class: Cyclitol Biosynthesis; Phospholipid Biosynthesis
Linked pathways: a CDP-diacylglycerol -> CDP-diacylglycerol biosynthesis I; myo-inositol -> myo-inositol biosynthesis
Evidence: computational, experimental
References: PMID 17382260

Summary:
The phosphorylated products of phosphatidylinositol (PtdIns, PI), collectively referred to as phosphoinositides or phosphatidylinositol phosphates (PtdInsPs, PIPs), are membrane-bound lipids that function as structural components of membranes, as well as regulators of many cellular processes in eukaryotes, including vesicle-mediated membrane trafficking, cell wall integrity, and actin cytoskeleton organization (reviewed in [PMID 17382260] and [PMID 8599109]). PtdInsPs are also precursors of the water-soluble inositol phosphates (IPs), an important class of intracellular signaling molecules (reviewed in [PMID 16781889, 16429326, 17488633]).

The inositol ring of the membrane phospholipids and the water-soluble IPs are readily phosphorylated and dephosphorylated at a number of positions making them well suited as key regulators. PtdIns can be phosphorylated at one or a combination of positions (3', 4', or 5') on the inositol headgroup, generating a set of unique stereoisomers that have specific biological functions (reviewed in [PMID 17382260]). These stereoisomers have been shown to be restricted to certain membranes (reviewed in [PMID 17382260]). Phosphatidylinositol 4-phosphate (PtdIns4P) is the major PtdInsP species of the Golgi apparatus, where it plays a role in the vesicular trafficking of secretory proteins from the Golgi to the plasma membrane (reviewed in [PMID 17382260]). Phosphatidylinositol 4,5-bisphosphate (PtdIns[4,5]P2) is the major species found at the plasma membrane and is involved in the regulation of actin cytoskeleton organization, as well as cell wall integrity, and heat shock response pathways (reviewed in [PMID 17382260]). Phosphatidylinositol 3-phosphate (PtdIns3P) is found predominantly at endosomal membranes and in multivesicular bodies (MVB), where it plays a role in endosomal and vacuolar membrane trafficking. Phosphatidylinositol 3,5-bisphosphate (PtdIns[3,5]P2) is found on vacuolar membranes where it plays an important role in the MVB sorting pathway (reviewed in [PMID 17382260]).

Phosphorylation and dephosphorylation of the inositol headgroups of PtdInsPs at specific membrane locations signals the recruitment of certain proteins essential for vesicular transport ([PMID 8599109], and reviewed in [PMID 17382260]). PtdInsPs recruit proteins that contain PtdInsP-specific binding domains, such as the well-studied pleckstrin homology (PH) domain that recognizes the phosphorylation pattern of specific PtdInsP inositol headgroups (reviewed in [PMID 17382260]).

A number of kinases and phosphatases are involved in the generation and interconversions of PtdInsPs, the majority of which have been well conserved during evolution (reviewed in [PMID 17382260]). The PtdInsP kinases, in contrast to the lipid phosphatases, have a higher degree of specificity. While each kinase appears to phosphorylate only one substrate, many of the lipid phosphatases can dephosphorylate a number of substrates.
